A glycan

[Properties]
  Composition: (Man)3 (acyl)1 (Ino-P)1

[Pathways]
  Lipoarabinomannan (LAM) biosynthesis (map00571)
  Metabolic pathways (map01100)

Name of this glycan: Triacylated phosphatidyl-myo-inositol trimannoside
KEGG glycan G13103
Also called: Ac1PIM3; (Man)3 (acyl)1 (Ino-P)1

[References]
  Morita YS et al. Biosynthesis of mycobacterial phosphatidylinositol mannosides. Biochem J 378:589-97 (2004) PMID:14627436
